A KEGG organism pathway
Organism: Homo sapiens (human) (Eukaryotes > Animals > Mammals > Primates)

Reaction sequence 1 (genes listed for only part of it)
(1) 4-Hydroxybenzoate + all-trans-Polyprenyl diphosphate => 4-Hydroxy-3-polyprenylbenzoate. all-trans-Polyprenyl diphosphate + 4-Hydroxybenzoate <=> 4-Hydroxy-3-polyprenylbenzoate + Diphosphate (R05000, EC 2.5.1.39). Catalysed by 4-hydroxybenzoate polyprenyltransferase: COQ2 (27235).
(2) 4-Hydroxy-3-polyprenylbenzoate => 3,4-Dihydroxy-5-polyprenylbenzoate. 4-Hydroxy-3-polyprenylbenzoate + 2 Reduced [2Fe-2S] ferredoxin + Oxygen + 2 H+ <=> 3,4-Dihydroxy-5-polyprenylbenzoate + 2 Oxidized [2Fe-2S] ferredoxin + H2O (R08770, EC 1.14.15.45). Catalysed by 4-hydroxy-3-polyprenylbenzoate 5-hydroxylase / 2-methoxy-6-polyprenylphenol 4-hydroxylase: COQ6 (51004).
(3) 3,4-Dihydroxy-5-polyprenylbenzoate => 3-Methoxy-4-hydroxy-5-polyprenylbenzoate. 3,4-Dihydroxy-5-polyprenylbenzoate + S-Adenosyl-L-methionine <=> 3-Methoxy-4-hydroxy-5-polyprenylbenzoate + S-Adenosyl-L-homocysteine (R08771, EC 2.1.1.114). Catalysed by polyprenyldihydroxybenzoate methyltransferase / 3-demethylubiquinol 3-O-methyltransferase: COQ3 (51805).
(4) 3-Methoxy-4-hydroxy-5-polyprenylbenzoate => 2-Polyprenyl-6-methoxyphenol. 3-Methoxy-4-hydroxy-5-polyprenylbenzoate <=> 2-Polyprenyl-6-methoxyphenol + CO2 (R08772, EC 4.1.1.130). Catalysed by 4-hydroxy-3-methoxy-5-polyprenylbenzoate decarboxylase: COQ4 (51117).
(5) 2-Polyprenyl-6-methoxyphenol => 2-Methoxy-6-all-trans-polyprenyl-1,4-benzoquinol. 2-Polyprenyl-6-methoxyphenol + 2 Reduced [2Fe-2S] ferredoxin + Oxygen + 2 H+ <=> 2-Methoxy-6-all-trans-polyprenyl-1,4-benzoquinol + 2 Oxidized [2Fe-2S] ferredoxin + H2O (R13426, EC 1.14.15.46). Catalysed by 4-hydroxy-3-polyprenylbenzoate 5-hydroxylase / 2-methoxy-6-polyprenylphenol 4-hydroxylase: COQ6.
(6) 2-Methoxy-6-all-trans-polyprenyl-1,4-benzoquinol => 5-Methoxy-2-methyl-3-(all-trans-polyprenyl)benzene-1,4-diol. S-Adenosyl-L-methionine + 2-Methoxy-6-all-trans-polyprenyl-1,4-benzoquinol <=> S-Adenosyl-L-homocysteine + 5-Methoxy-2-methyl-3-(all-trans-polyprenyl)benzene-1,4-diol (R09737, EC 2.1.1.201). Catalysed by 2-methoxy-6-polyprenyl-1,4-benzoquinol methylase: COQ5 (84274).
(7) 5-Methoxy-2-methyl-3-(all-trans-polyprenyl)benzene-1,4-diol <=> 2-Polyprenyl-3-methyl-6-methoxy-1,4-benzoquinone. Reaction R13456. No gene is listed for this step.
(8) 2-Polyprenyl-3-methyl-6-methoxy-1,4-benzoquinone => 2-Polyprenyl-3-methyl-5-hydroxy-6-methoxy-1,4-benzoquinone. 2-Polyprenyl-3-methyl-6-methoxy-1,4-benzoquinone + NADH + Oxygen <=> 2-Polyprenyl-3-methyl-5-hydroxy-6-methoxy-1,4-benzoquinone + NAD+ + H2O (R13408, EC 1.14.13.253). Catalysed by 3-demethoxyubiquinone 3-hydroxylase (NADH): COQ7 (10229).
(9) 2-Polyprenyl-3-methyl-5-hydroxy-6-methoxy-1,4-benzoquinone <=> Ubiquinone. 2-Polyprenyl-3-methyl-5-hydroxy-6-methoxy-1,4-benzoquinone + S-Adenosyl-L-methionine <=> Ubiquinone + S-Adenosyl-L-homocysteine (R08781, EC 2.1.1.64). Catalysed by polyprenyldihydroxybenzoate methyltransferase / 3-demethylubiquinol 3-O-methyltransferase: COQ3.

Further reactions
5-Methoxy-2-methyl-3-(all-trans-polyprenyl)benzene-1,4-diol => 3-Demethylubiquinol. 5-Methoxy-2-methyl-3-(all-trans-polyprenyl)benzene-1,4-diol + Reduced acceptor + Oxygen <=> 3-Demethylubiquinol + Acceptor + H2O (R12067, EC 1.14.99.60). Catalysed by 3-demethoxyubiquinol 3-hydroxylase: COQ7.
Phylloquinol => Vitamin K1 epoxide. Gla protein + Vitamin K1 epoxide + H2O <=> Gla protein precursor + Phylloquinol + CO2 + Oxygen (R05144, EC 4.1.1.90). Catalysed by vitamin K-dependent gamma-carboxylase: GGCX (2677).
Vitamin K1 epoxide => Phylloquinone. Phylloquinone + Oxidized dithiothreitol + H2O <=> Vitamin K1 epoxide + Dithiothreitol (R03511, EC 1.17.4.4). Catalysed by vitamin-K-epoxide reductase (warfarin-sensitive): VKORC1L1 (154807), VKORC1 (79001).
Phylloquinone => Phylloquinol. Phylloquinone + NADH + H+ <=> Phylloquinol + NAD+ (R03816, EC 1.6.5.2). Catalysed by NAD(P)H dehydrogenase (quinone): NQO1 (1728).
Links 2-Polyprenyl-3-methyl-6-methoxy-1,4-benzoquinone and 2-Polyprenyl-3-methyl-5-hydroxy-6-methoxy-1,4-benzoquinone. 2-Polyprenyl-3-methyl-6-methoxy-1,4-benzoquinone + Reduced acceptor + Oxygen <=> 2-Polyprenyl-3-methyl-5-hydroxy-6-methoxy-1,4-benzoquinone + Acceptor + H2O (R08775, EC 1.14.13.-). Catalysed by 3-demethoxyubiquinol 3-hydroxylase: COQ7.
Menaquinol => 2,3-Epoxymenaquinone. 2,3-Epoxymenaquinone + Gla protein + H2O <=> Menaquinol + Gla protein precursor + CO2 + Oxygen (R09991, EC 4.1.1.90). Catalysed by vitamin K-dependent gamma-carboxylase: GGCX.
2,3-Epoxymenaquinone => Menaquinone. 2,3-Epoxymenaquinone + Dithiothreitol <=> Menaquinone + Oxidized dithiothreitol + H2O (R09992, EC 1.17.4.4). Catalysed by vitamin-K-epoxide reductase (warfarin-sensitive): VKORC1L1, VKORC1.
Menaquinone => Menaquinol. Menaquinone + H+ + NADH <=> Menaquinol + NAD+ (R02964, EC 1.6.5.2). Catalysed by NAD(P)H dehydrogenase (quinone): NQO1.
L-Tyrosine => 3-(4-Hydroxyphenyl)pyruvate. L-Tyrosine + 2-Oxoglutarate <=> 3-(4-Hydroxyphenyl)pyruvate + L-Glutamate (R00734, EC 2.6.1.5). Catalysed by tyrosine aminotransferase: TAT (6898).
3-(4-Hydroxyphenyl)pyruvate => Homogentisate. 3-(4-Hydroxyphenyl)pyruvate + Oxygen <=> Homogentisate + CO2 (R02521, EC 1.13.11.27). Catalysed by 4-hydroxyphenylpyruvate dioxygenase: HPD (3242).
2-Hexaprenyl-3-methyl-5-hydroxy-6-methoxy-1,4-benzoquinone => Ubiquinone. 2-Hexaprenyl-3-methyl-5-hydroxy-6-methoxy-1,4-benzoquinone + S-Adenosyl-L-methionine <=> Ubiquinone-6 + S-Adenosyl-L-homocysteine (R02175, EC 2.1.1.64). Catalysed by polyprenyldihydroxybenzoate methyltransferase / 3-demethylubiquinol 3-O-methyltransferase: COQ3.
S-Adenosyl-L-methionine + 3-Demethylubiquinone-9 <=> S-Adenosyl-L-homocysteine + Ubiquinone-9 (R07235, EC 2.1.1.64). Catalysed by polyprenyldihydroxybenzoate methyltransferase / 3-demethylubiquinol 3-O-methyltransferase: COQ3.
2-Polyprenyl-6-methoxyphenol + Oxygen <=> 2-Polyprenyl-6-methoxy-1,4-benzoquinone + H2O (R08773, EC 1.14.13.-). Catalysed by 4-hydroxy-3-polyprenylbenzoate 5-hydroxylase / 2-methoxy-6-polyprenylphenol 4-hydroxylase: COQ6.
2-Polyprenyl-6-methoxy-1,4-benzoquinone + S-Adenosyl-L-methionine <=> 2-Polyprenyl-3-methyl-6-methoxy-1,4-benzoquinone + S-Adenosyl-L-homocysteine (R08774). Catalysed by 2-methoxy-6-polyprenyl-1,4-benzoquinol methylase: COQ5.

Compounds on the reference map, across all species
L-Tyrosine; 4-Hydroxybenzoate; p-Coumaroyl-CoA; Chorismate; Geranyl diphosphate; Geranylgeranyl diphosphate; Ubiquinol; Ubiquinone; trans-Cinnamate; Homogentisate; 4-Coumarate; Menaquinone; Isochorismate; 3-(4-Hydroxyphenyl)pyruvate; Phylloquinone; alpha-Tocopherol; gamma-Tocopherol; 2-Succinylbenzoate; 4-Hydroxybenzoyl-CoA; 2-Succinylbenzoyl-CoA; Phylloquinol; 1,4-Dihydroxy-2-naphthoate; (R)-3-(4-Hydroxyphenyl)lactate; 4-(beta-D-Glucosyloxy)benzoate; all-trans-Nonaprenyl diphosphate; Phytyl diphosphate; 2-Polyprenylphenol; (1R,6R)-6-Hydroxy-2-succinylcyclohexa-2,4-diene-1-carboxylate; Menaquinol; all-trans-Polyprenyl diphosphate; 4-Hydroxy-3-polyprenylbenzoate; Vitamin K1 epoxide; Spirodilactone; Geranylhydroquinone; 2-Phytyl-1,4-naphthoquinone; delta-Tocopherol; beta-Tocopherol; alpha-Tocotrienol; beta-Tocotrienol; gamma-Tocotrienol; delta-Tocotrienol; 1,4-Dihydroxy-2-naphthoyl-CoA; 2-Methyl-6-phytylquinol; 2,3-Dimethyl-5-phytylquinol; 2-Succinyl-5-enolpyruvyl-6-hydroxy-3-cyclohexene-1-carboxylate; Plastoquinol-9; Futalosine; Dehypoxanthine futalosine; Cyclic dehypoxanthine futalosine; 1,4-Dihydroxy-6-naphthoate; Shikonin; 2-Polyprenyl-6-hydroxyphenol; 2-Polyprenyl-6-methoxyphenol; 3,4-Dihydroxy-5-polyprenylbenzoate; 3-Methoxy-4-hydroxy-5-polyprenylbenzoate; 2-Polyprenyl-3-methyl-6-methoxy-1,4-benzoquinone; 2-Polyprenyl-3-methyl-5-hydroxy-6-methoxy-1,4-benzoquinone; 2-Methyl-6-solanyl-1,4-benzoquinol; Geranyl-hydroxybenzoate; 3''-Hydroxy-geranylhydroquinone; Deoxyshikonin; Dihydroechinofuran; Dihydroshikonofuran; Demethylmenaquinol; 2-Methoxy-6-all-trans-polyprenyl-1,4-benzoquinol; 5-Methoxy-2-methyl-3-(all-trans-polyprenyl)benzene-1,4-diol; 2,3-Epoxymenaquinone; 6-Geranylgeranyl-2-methylbenzene-1,4-diol; 6-Geranylgeranyl-2,3-dimethylbenzene-1,4-diol; 3-[(1-Carboxyvinyl)oxy]benzoate; 6-Amino-6-deoxyfutalosine; Demethylphylloquinol; 3-Demethylubiquinol; 2-Carboxy-1,4-naphthoquinone

This pathway is Ubiquinone and other terpenoid-quinone biosynthesis - Homo sapiens (human).
KEGG pathway hsa00130
Class: Metabolism > Metabolism of cofactors and vitamins

Ubiquinone (UQ), also called coenzyme Q, and plastoquinone (PQ) are electron carriers in oxidative phosphorylation and photosynthesis, respectively. The quinoid nucleus of ubiquinone is derived from the shikimate pathway; 4-hydroxybenzoate is directly formed from chorismate in bacteria, while it can be formed from either chorismate or tyrosine in yeast. The following biosynthesis of terpenoid moiety involves reactions of prenylation, decarboxylation, and three hydroxylations alternating with three methylations. The order of these reactions are somewhat different between bacteria and yeast. Phylloquinone (vitamin K1), menaquinone (vitamin K2), and tocopherol (vitamin E) are fat-soluble vitamins. Phylloquinone is a compound present in all photosynthetic plants serving as a cofactor for photosystem I-mediated electron transport. Menaquinone is an obligatory component of the electron-transfer pathway in bacteria.

Modules complete in this genome
Ubiquinone biosynthesis, eukaryotes, 4-hydroxybenzoate + polyprenyl-PP => ubiquinone (M00128)

Drugs
Warfarin sodium (USP); Warfarin potassium (JP18); Dicumarol (USAN); Nitisinone (JAN/USAN/INN); Phenprocoumon (USAN/INN); Acenocoumarol (INN); Ethyl biscoumacetate (INN); Flocoumafen (JAN); Clorindione (INN); Diphenadione (INN); Tioclomarol (INN); Anisindione (INN); Fluindione (INN); Phenindione (INN); Warfarin (INN); Tecarfarin (USAN/INN); Tecarfarin sodium (USAN)

Related pathways
Oxidative phosphorylation; Phenylalanine, tyrosine and tryptophan biosynthesis; Terpenoid backbone biosynthesis; Complement and coagulation cascades

References
Ward MJ et al. A derivative of the menaquinone precursor 1,4-dihydroxy-2-naphthoate is involved in the reductive transformation of carbon tetrachloride by aerobically grown Shewanella oneidensis MR-1. Appl Microbiol Biotechnol 63:571-7 (2004) doi:10.1007/s00253-003-1407-3
Monzingo AF et al. The X-ray structure of Escherichia coli RraA (MenG), A protein inhibitor of RNA processing. J Mol Biol 332:1015-24 (2003) doi:10.1016/S0022-2836(03)00970-7
Johnson TW et al. Recruitment of a foreign quinone into the A1 site of photosystem I. In vivo replacement of plastoquinone-9 by media-supplemented naphthoquinones in phylloquinone biosynthetic pathway mutants of Synechocystis sp. PCC 6803. J Biol Chem 276:39512-21 (2001) doi:10.1074/jbc.M104040200
Wade Johnson T et al. The menD and menE homologs code for 2-succinyl-6-hydroxyl-2,4-cyclohexadiene-1-carboxylate synthase and O-succinylbenzoic acid-CoA synthase in the phylloquinone biosynthetic pathway of Synechocystis sp. PCC 6803. Biochim Biophys Acta 1557:67-76 (2003) doi:10.1016/S0005-2728(02)00396-1
Gin P et al. The Saccharomyces cerevisiae COQ6 gene encodes a mitochondrial flavin-dependent monooxygenase required for coenzyme Q biosynthesis. J Biol Chem 278:25308-16 (2003) doi:10.1074/jbc.M303234200
Jiang M et al. Identification and Characterization of (1R,6R)-2-Succinyl-6-hydroxy-2,4-cyclohexadiene-1-carboxylate Synthase in the Menaquinone Biosynthesis of Escherichia coli. Biochemistry 47:3426-34 (2008) doi:10.1021/bi7023755
Jiang M et al. Menaquinone biosynthesis in Escherichia coli: identification of 2-succinyl-5-enolpyruvyl-6-hydroxy-3-cyclohexene-1-carboxylate as a novel intermediate and re-evaluation of MenD activity. Biochemistry 46:10979-89 (2007) doi:10.1021/bi700810x
Jiang M et al. Determination of the stereochemistry of 2-succinyl-5-enolpyruvyl-6-hydroxy-3- cyclohexene-1-carboxylate, a key intermediate in menaquinone biosynthesis. Org Lett 9:4765-7 (2007) doi:10.1021/ol702126m
Hiratsuka T et al. An alternative menaquinone biosynthetic pathway operating in microorganisms. Science 321:1670-3 (2008) doi:10.1126/science.1160446
Loscher R and Heide L. Biosynthesis of p-Hydroxybenzoate from p-Coumarate and p-Coumaroyl-Coenzyme A in Cell-Free Extracts of Lithospermum erythrorhizon Cell Cultures. Plant Physiol 106:271-279 (1994) doi:10.1104/pp.106.1.271
Meganathan R. Ubiquinone biosynthesis in microorganisms. FEMS Microbiol Lett 203:131-9 (2001) doi:10.1111/j.1574-6968.2001.tb10831.x
Cheng Z et al. Highly divergent methyltransferases catalyze a conserved reaction in tocopherol and plastoquinone synthesis in cyanobacteria and photosynthetic eukaryotes. Plant Cell 15:2343-56 (2003) doi:10.1105/tpc.013656
Sadre R et al. Characterization of homogentisate prenyltransferases involved in plastoquinone-9 and tocochromanol biosynthesis. FEBS Lett 580:5357-62 (2006) doi:10.1016/j.febslet.2006.09.002
Hofius D and Sonnewald U. Vitamin E biosynthesis: biochemistry meets cell biology. Trends Plant Sci 8:6-8 (2003) doi:10.1016/S1360-1385(02)00002-X
Kawamukai M. Biosynthesis, bioproduction and novel roles of ubiquinone. J Biosci Bioeng 94:511-7 (2002) doi:10.1016/S1389-1723(02)80188-8
Tie JK et al. Functional study of the vitamin K cycle in mammalian cells. Blood 117:2967-74 (2011) doi:10.1182/blood-2010-08-304303
Zhou L et al. The diffusible factor synthase XanB2 is a bifunctional chorismatase that links the shikimate pathway to ubiquinone and xanthomonadins biosynthetic pathways. Mol Microbiol 87:80-93 (2013) doi:10.1111/mmi.12084
